Equation: L-dopa + NADH + H(+) = 3-(3,4-dihydroxyphenyl)propanoate + NH4(+) + NAD(+)
Left side:
- L-dopa [L-dopa zwitterion]: CHEBI:57504; formula C9H11NO4, charge 0; SMILES [NH3+][C@@H](Cc1ccc(O)c(O)c1)C(=O)[O-]
- NADH [NADH(2−)]: CHEBI:57945; formula C21H27N7O14P2, charge -2; SMILES NC(=O)C1=CN([C@@H]2O[C@H](COP(=O)([O-])OP(=O)([O-])OC[C@H]3O[C@@H](n4cnc5c(N)ncnc54)[C@H](O)[C@@H]3O)[C@@H](O)[C@H]2O)C=CC1
- H(+) [hydron]: CHEBI:15378; formula H, charge 1; SMILES [H+]
Right side:
- 3-(3,4-dihydroxyphenyl)propanoate: CHEBI:58744; formula C9H9O4, charge -1; SMILES O=C([O-])CCc1ccc(O)c(O)c1
- NH4(+) [ammonium]: CHEBI:28938; formula H4N, charge 1; SMILES [NH4+]
- NAD(+) [NAD(1−)]: CHEBI:57540; formula C21H26N7O14P2, charge -1; SMILES NC(=O)c1ccc[n+]([C@@H]2O[C@H](COP(=O)([O-])OP(=O)([O-])OC[C@H]3O[C@@H](n4cnc5c(N)ncnc54)[C@H](O)[C@@H]3O)[C@@H](O)[C@H]2O)c1
Reaction SMILES (left to right): [NH3+][C@@H](CC1=CC=C(O)C(O)=C1)C(=O)[O-].NC(=O)C1=CN([C@@H]2O[C@H](COP(=O)([O-])OP(=O)([O-])OC[C@H]3O[C@@H](N4C=NC5=C4N=CN=C5N)[C@H](O)[C@@H]3O)[C@@H](O)[C@H]2O)C=CC1.[H+]>>O=C([O-])CCC1=CC=C(O)C(O)=C1.[H][N+]([H])([H])[H].NC(=O)C1=CC=C[N+]([C@@H]2O[C@H](COP(=O)([O-])OP(=O)([O-])OC[C@H]3O[C@@H](N4C=NC5=C4N=CN=C5N)[C@H](O)[C@@H]3O)[C@@H](O)[C@H]2O)=C1
Status: approved, chemically balanced.

Literature: PMID:17616348

Enzyme classification: EC 4.3.1.22, 3,4-dihydroxyphenylalanine reductive deaminase
Cross-references: MetaCyc 4.3.1.22-RXN; KEGG R08846
Rhea entry RHEA:24760.
